Level of organisation: Molecular
Cell type: hepatocyte
Component: process fatty acid synthase activity (GO:0004312), object fatty acid synthase (PR:000007348), action increased
Upstream events: Activation, LXR
Downstream events: Synthesis, De Novo Fatty Acid (FA)

Name: Activation, FAS
Key event 116, AOP-Wiki

Part of:
- LXR activation leading to hepatic steatosis (AOP 34, as key event)

How it works:
LXR agonist treatment has been shown to induce the genes encoding fatty acid synthase (FAS) in SREBP-1c-deficient mice [1], [2], [3].
This finding shows that in parallel with the increase of FAS expression from the SREBP-1c [2], [3], [4] and the ChREBP the enzyme is also directly induced from the LXR.

References:
- ↑ Oisterveer et al. 2010
- ↑ 2.0 2.1 Liang et al. 2002
- ↑ 3.0 3.1 Schultz et al. 2000
- ↑ Horton et al. 2002